# probable transcriptional regulator (PA5059); also called phaD

Organism: Pseudomonas aeruginosa PAO1
Location: Cytoplasmic
Specific function: DNA binding